Reaction: 2 S-Adenosyl-L-methionine + Precorrin 6Y <-> CO2 + 2 S-Adenosyl-L-homocysteine + Precorrin 8X (SABIO-RK)